Caption: Schematic diagram of KEGG metabolic pathway results for Fusarium solani KMZW-1. Note: the number in the box represents the EC number of the key enzyme in the metabolic pathway, and the blue box indicates the presence of the coding gene corresponding to the enzyme in the genome
Paper: Whole-Genome Sequencing of the Entomopathogenic Fungus Fusarium solani KMZW-1 and Its Efficacy Against Bactrocera dorsalis. Junfu Yu, et al. Curr Issues Mol Biol. 2024 Oct;46(10). PMC11505816, F6
Pathway figure: KEGG metabolic pathway results for Fusarium solani KMZW-1
